Category: FKBP prolyl isomerase family
Organism: Homo sapiens
Source: HGNC, mainclass

Members (18):
- AIP, AIPL1, FKBP10, FKBP11, FKBP14, FKBP15, FKBP1A, FKBP1B, FKBP1C, FKBP2, FKBP3, FKBP4, FKBP5, FKBP6, FKBP7, FKBP8, FKBP9, FKBPL